Rho1p activates the 1,3-beta-D-glucan synthase activity of Fks1p to regulates cell wall biosynthesis
GO-CAM causal activity model. Organism: Saccharomyces cerevisiae S288C.
Gene products: FKS1, RHO1

Activities:
1. enzyme activator activity, enabled by RHO1 [direct assay: PMID 36949198, PMID 37703377]
   input: FKS1 [PMID 36949198, PMID 37703377]
   part of: regulation of cell wall (1->3)-beta-D-glucan biosynthetic process (primary input FKS1) [PMID 36949198]